ALAS1 (Homo sapiens): relations recorded in KEGG
Pathway Commons derived these pairs by rule from the database's reactions. Any PMIDs belong to those reactions, and may not test the pair.

ALAS1 catalyses a step that follows the step catalysed by ACAA1; ACOT12; ACOT4; AWAT2; CHAT; CPT1A; CPT1B; CPT1C; CPT2; DLAT; ELOVL6; GLDC [PMID 2263504, 15355973]; GNPAT; GNPNAT1; LPCAT3; LPGAT1; MBOAT1; MBOAT7; OXCT2 [PMID 2263504, 10964512, 11756565]; SOAT1; TAFAZZIN.
ALAS1 catalyses a step that precedes the step catalysed by AACS [PMID 2095458]; AASDHPPT; ACAA1 [PMID 2095458, 6766863, 11330072]; AWAT2; CPT1A [PMID 2095458, 9691089]; CPT1B [PMID 2095458, 9344464]; CPT1C [PMID 2095458]; CPT2 [PMID 1528846, 1939222, 1988962, 2095458, 2263504, 7711730 and 2 more]; DLAT [PMID 1939222, 3174635, 9045657, 16049940, 16121195]; ELOVL6; GARS1; OXCT2; SOAT1.